Organism: Mycobacterium tuberculosis (strain ATCC 25618 / H37Rv)

Sub-pathway: acetyl-CoA from acetate
Step 1 of 2: Acetate kinase, gene ackA (Rv0409), UniProt P9WQH1, EC 2.7.2.1
  acetate + ATP = acetyl phosphate + ADP [RHEA:11352]
  Cofactors: Mg(2+), Mn(2+)
  Location: Cytoplasm
  Evidence for the pathway: by sequence model
Step 2 of 2: Phosphate acetyltransferase, gene pta (Rv0408), UniProt P9WHP1, EC 2.3.1.8
  acetyl-CoA + phosphate = acetyl phosphate + CoA [RHEA:19521]
  Location: Cytoplasm
  Function: Involved in acetate metabolism.

Pathway: acetyl-CoA biosynthesis (metabolic intermediate biosynthesis) in Mycobacterium tuberculosis (strain ATCC 25618 / H37Rv).
